superoxide radicals degradation (DETOX1-PWY)

Organism: Pseudomonas aeruginosa PAO1
Source: PAMDB

Proteins
Superoxide dismutase [Mn] (sodA, PA4468); catalase (katB, PA4613); catalase (katA, PA4236); Catalase HPII (katE, PA2147); Superoxide dismutase [Fe] (sodB, PA4366)

Metabolites
Hydrogen ion; Oxygen; Water; Superoxide anion; Hydrogen peroxide